MNXR192911: reaction in the MetaNetX namespace

Reaction: feruloyl diketide + (E)-4-coumaroyl-CoA + H(+) = Demethoxycurcumin + CO2 + CoA
Mass and charge balanced.
Compounds:
- feruloyl diketide (MNXM1132197; metacycM:CPD-22759), C12H11O5, charge -1, SMILES COC1=C(O)C=CC(/C=C/C(=O)CC(=O)[O-])=C1
- (E)-4-coumaroyl-CoA (MNXM1363816; chebi:85008), C30H38N7O18P3S, charge -4, SMILES CC(C)(COP(=O)([O-])OP(=O)([O-])OC[C@H]1O[C@@H](N2C=NC3=C2N=CN=C3N)[C@H](O)[C@@H]1OP(=O)([O-])[O-])[C@@H](O)C(=O)NCCC(=O)NCCSC(=O)/C=C/C1=CC=C(O)C=C1
- H(+) (MNXM1; mnx:PROTON), H, charge 1, SMILES [H+]
- Demethoxycurcumin (MNXM1371660; keggC:C17742), C20H18O5, charge 0, SMILES COC1=C(O)C=CC(/C=C/C(O)=C/C(=O)/C=C/C2=CC=C(O)C=C2)=C1
- CO2 (MNXM13; chebi:16526), CO2, charge 0, SMILES O=C=O
- CoA (MNXM727276; chebi:57287), C21H32N7O16P3S, charge -4, SMILES CC(C)(COP(=O)([O-])OP(=O)([O-])OC[C@H]1O[C@@H](N2C=NC3=C2N=CN=C3N)[C@H](O)[C@@H]1OP(=O)([O-])[O-])[C@@H](O)C(=O)NCCC(=O)NCCS

The same reaction in each source database:
- MetaCyc RXN-21156: feruloyl diketide + (E)-4-coumaroyl-CoA + H+ => demethoxycurcumin + coenzyme A + CO2
